Urea degradation in Dinoroseobacter shibae (strain DSM 16493 / NCIMB 14021 / DFL 12)

Class: Nitrogen metabolism

Sub-pathway: CO(2) and NH(3) from urea (urease route)
Step 1 of 1: Urease subunit gamma, gene ureA (Dshi_2369), UniProt A8LRS4, EC 3.5.1.5
  urea + 2 H2O + H(+) = hydrogencarbonate + 2 NH4(+) [RHEA:20557]
  Location: Cytoplasm
  Evidence for the pathway: by sequence model
Step 1 of 1: Urease subunit beta, gene ureB (Dshi_2368), UniProt A8LRS3, EC 3.5.1.5
  urea + 2 H2O + H(+) = hydrogencarbonate + 2 NH4(+) [RHEA:20557]
  Location: Cytoplasm
  Evidence for the pathway: by sequence model
Step 1 of 1: Urease subunit alpha, gene ureC (Dshi_2365), UniProt A8LRS0, EC 3.5.1.5
  urea + 2 H2O + H(+) = hydrogencarbonate + 2 NH4(+) [RHEA:20557]
  Cofactors: Ni cation
  Location: Cytoplasm
  Evidence for the pathway: by sequence model
